ARHGAP32: innate immunity interactions
Curated in InnateDB. Organism: Homo sapiens.

- AES interacts with ARHGAP32 (physical association). two hybrid, PMID 25416956
- GABARAP interacts with ARHGAP32 (physical association). pull down, PMID 18451111; coimmunoprecipitation, epithelial cell, cervical cancer cell line, PMID 18451111
- GABARAPL1 interacts with ARHGAP32 (physical association). coimmunoprecipitation, epithelial cell, cervical cancer cell line, PMID 18451111